EC 3.1.3.2: acid phosphatase (BRENDA) (part 13 of 16)

Protein in Sulfolobus acidocaldarius: strain ATCC33909T [Kurosawa 2000]
Substrates and products in Sulfolobus acidocaldarius: 4-nitrophenyl phosphate + H2O -> 4-nitrophenol + phosphate [Kurosawa 2000]
KM in Sulfolobus acidocaldarius: 1.9 mM for p-nitrophenyl phosphate [Kurosawa 2000]; 1.9 mM for 4-nitrophenyl phosphate (pH 5.0, 50°C) [Kurosawa 2000]; 1.9 mM for p-nitrophenyl phosphate (in 50 mM Na-acetate (pH 5.0), at 50°C) [Kurosawa 2000]
Subunits in Sulfolobus acidocaldarius: monomer (1 * 25000, SDS-PAGE) [Kurosawa 2000]
Molecular weight in Sulfolobus acidocaldarius: 20000 Da (gel filtration) [Kurosawa 2000]; 20000 Da (about 20000 Da, gel filtration) [Kurosawa 2000]; 25000 Da (SDS-PAGE) [Kurosawa 2000]
pH optimum in Sulfolobus acidocaldarius: 5 [Kurosawa 2000]
pH range in Sulfolobus acidocaldarius: 3-6 (pH 3.0: about 60% of maximal activity, pH 6.0: about 40% of maximal activity) [Kurosawa 2000]
Temperature optimum in Sulfolobus acidocaldarius: 70 °C [Kurosawa 2000]
Temperature range in Sulfolobus acidocaldarius: 50-80 °C (50°C: about 40% of maximal activity, 80°C: about 60% of maximal activity) [Kurosawa 2000]; 50-80 °C (50°C: about 45% of maximal activity, 80°C: about 65% of maximal activity) [Kurosawa 2000]
Thermal stability in Sulfolobus acidocaldarius: 50 °C (60 min, about 10% loss of activity) [Kurosawa 2000]; 75 °C (60 min, 40% loss of activity) [Kurosawa 2000]; 75 °C (60% activity remains after 60 min of heat treatment at 75°C) [Kurosawa 2000]; 100 °C (30 min, complete inactivation) [Kurosawa 2000]; 100 °C (the enzyme loses activity rapidly at 100°C for 30 min) [Kurosawa 2000]
Purification in Sulfolobus acidocaldarius: DEAE-Sephadex A-25 gel filtration and Superdex 75 gel filtration [Kurosawa 2000]; partial [Kurosawa 2000]
Renaturation in Sulfolobus acidocaldarius: with 6 M guanidine-HCl at 25°C [Kurosawa 2000]
Names used in Sulfolobus acidocaldarius: APase [Kurosawa 2000]

Protein in Lens culinaris: studied in [Roknabadi 1999]
Substrates and products in Lens culinaris: 1-naphthyl phosphate + H2O -> 1-naphthol + phosphate [Roknabadi 1999]; 2'-AMP + H2O -> adenosine + phosphate (7% of the activity with p-nitrophenyl phosphate) [Roknabadi 1999]; 2-glycerophosphate + H2O -> glycerol + phosphate (37% of the activity with p-nitrophenyl phosphate) [Roknabadi 1999]; 3'-AMP + H2O -> adenosine + phosphate (53% of the activity with p-nitrophenyl phosphate) [Roknabadi 1999]; 5'-AMP + H2O -> adenosine + phosphate (15% of the activity with p-nitrophenyl phosphate) [Roknabadi 1999]; 5'-GMP + H2O -> guanosine + phosphate (5% of the activity with p-nitrophenyl phosphate) [Roknabadi 1999]; O-phospho-L-Tyr + H2O -> Tyr + phosphate (103% of the activity with p-nitrophenyl phosphate) [Roknabadi 1999]; p-nitrophenyl phosphate + H2O -> p-nitrophenol + phosphate [Roknabadi 1999]; phosphoenolpyruvate + H2O -> pyruvate + phosphate (20% of the activity with p-nitrophenyl phosphate) [Roknabadi 1999]
Inhibitors (-) in Lens culinaris: Ca2+ (1 mM CaCl2, 20% inhibition) [Roknabadi 1999]; F- (NaF; noncompetitive) [Roknabadi 1999]; phosphate [Roknabadi 1999]; Zn2+ [Roknabadi 1999]
KM in Lens culinaris: 0.7 mM for p-nitrophenyl phosphate [Roknabadi 1999]; 1.4 mM for L-tyrosine-O-phosphate [Roknabadi 1999]; 2 mM for 3'-AMP [Roknabadi 1999]
Specific activity in Lens culinaris: 10 µmol/min/mg [Roknabadi 1999]
Subunits in Lens culinaris: x * 24000, SDS-PAGE [Roknabadi 1999]
Molecular weight in Lens culinaris: 24000 Da (x * 24000, SDS-PAGE) [Roknabadi 1999]; 100000 Da (gel filtration) [Roknabadi 1999]
pH optimum in Lens culinaris: 5.5 [Roknabadi 1999]
Thermal stability in Lens culinaris: 60 °C (pH 5.5, half-life for p-nitrophenyl phosphate hydrolyzing activity is 46 min, half-life of 3'-AMP hydrolyzing activity: 15 min) [Roknabadi 1999]

Protein in Aspergillus fumigatus: phoA (Q8X176) [Bernard 2002]
Natural substrates and products in Aspergillus fumigatus: phosphate-repressible enzyme does not play a role in the morphogenesis of Aspergillus fumigatus [Bernard 2002]
Substrates and products in Aspergillus fumigatus: 4-nitrophenyl phosphate + H2O -> 4-nitrophenol + phosphate [Bernard 2002]; ATP + H2O -> ? [Bernard 2002]; bis-(p-nitrophenyl)phosphate + H2O -> ? [Bernard 2002]; D-fructose 1,6-bisphosphate + H2O -> ? [Bernard 2002]; D-fructose 6-phosphate + H2O -> D-fructose + phosphate [Bernard 2002]; D-glucose 1-phosphate + H2O -> D-glucose + phosphate [Bernard 2002]; D-glucose 6-phosphate + H2O -> D-glucose + phosphate [Bernard 2002]; UDP + H2O -> ? [Bernard 2002]; UMP + H2O -> uridine + phosphate [Bernard 2002]
Inhibitors (-) in Aspergillus fumigatus: Hg2+ (10 mM, 56% inhibition) [Bernard 2002]; molybdate (10 mM, 85% inhibition) [Bernard 2002]; no inhibition by tartrate [Bernard 2002]; NaF (10 mM, 60% inhibition) [Bernard 2002]; vanadate (10 mM, complete inhibition) [Bernard 2002]; Zn2+ (10 mM, 68% inhibition) [Bernard 2002]
Localisation in Aspergillus fumigatus: cell wall [Bernard 2002]
Source tissue in Aspergillus fumigatus: mycelium [Bernard 2002]
Post-translational modification in Aspergillus fumigatus: glycoprotein (glycosylphosphatidylinositol-anchored protein) [Bernard 2002]
pH optimum in Aspergillus fumigatus: 5 (reaction with bis-(p-nitrophenyl)phosphate) [Bernard 2002]; 5.5 (reaction with 4-nitrophenyl phosphate) [Bernard 2002]
Names used in Aspergillus fumigatus: PhoAP [Bernard 2002]

Protein in Selenastrum capricornutum: formerly Selenastrum capricornutum [Jonsson 2007]; studied in [Jonsson 2009]
Substrates and products in Selenastrum capricornutum: p-nitrophenyl phosphate + H2O -> p-nitrophenol + phosphate [Jonsson 2007, Jonsson 2009]
Metals and ions in Selenastrum capricornutum: Cu2+ (activator effect when preincubated with the enzyme, 124.8% increase of activity at 0.2 mM) [Jonsson 2007]
Activators (+) in Selenastrum capricornutum: cypermethrin (28.5% increase of activity at 0.2 mM) [Jonsson 2007]
Inhibitors (-) in Selenastrum capricornutum: Al3+ (45.48% relative activity at 2.0 mM compared to the wild type enzyme) [Jonsson 2007]; Hg2+ (50.7% relative activity at 2.0 mM compared to the wild type enzyme) [Jonsson 2007]; sodium linear alkyl benzenesulfonate (13.94% relative activity at 2.0 mM compared to the wild type enzyme) [Jonsson 2007]; Al3+ [Jonsson 2009]; Cd2+ [Jonsson 2009]; Hg2+ [Jonsson 2009]; linear alkylbenzene sulphonate [Jonsson 2009]; Pb2+ [Jonsson 2009]; Se4+ [Jonsson 2009]
Ki in Selenastrum capricornutum: 0.007 mM for Hg2+ [Jonsson 2009]; 0.04 mM for linear alkylbenzene sulphonate [Jonsson 2009]
IC50 in Selenastrum capricornutum: 0.026 mM for Hg2+ (in 0.1 M sodium acetate buffer pH 5.0, at 37°C, in the absence of Cu2+) [Jonsson 2007]; 0.03 mM for Hg2+ (in 0.1 M sodium acetate buffer pH 5.0, at 37°C, in the presence of 0.2 mM Cu2+) [Jonsson 2007]; 0.288 mM for sodium linear alkyl benzenesulfonate (in 0.1 M sodium acetate buffer pH 5.0, at 37°C, in the presence of 0.2 mM Cu2+) [Jonsson 2007]; 0.335 mM for sodium linear alkyl benzenesulfonate (in 0.1 M sodium acetate buffer pH 5.0, at 37°C, in the absence of Cu2+) [Jonsson 2007]; 0.085 mM for Hg2+ [Jonsson 2009]; 0.289 mM for linear alkylbenzene sulphonate [Jonsson 2009]
Names used in Selenastrum capricornutum: acid phosphatase [Jonsson 2009]

Protein in Ustilago esculenta: studied in [Funaguma 1982]
Substrates and products in Ustilago esculenta: 2',3'-CMP + H2O -> ? [Funaguma 1982]; 2-glycerophosphate + H2O -> glycerol + phosphate [Funaguma 1982]; 5'-AMP + H2O -> adenosine + phosphate [Funaguma 1982]; 5'-CMP + H2O -> cytidine + phosphate [Funaguma 1982]; ATP + H2O -> ADP + phosphate (low activity) [Funaguma 1982]; GMP + H2O -> guanosine + phosphate (low activity) [Funaguma 1982]; p-nitrophenyl phosphate + H2O -> p-nitrophenol + phosphate [Funaguma 1982]; UDP + H2O -> UDP + phosphate (low activity) [Funaguma 1982]; UTP + 2 H2O -> UMP + 2 phosphate (low activity) [Funaguma 1982]
Inhibitors (-) in Ustilago esculenta: F- [Funaguma 1982]; phosphate [Funaguma 1982]
KM in Ustilago esculenta: 0.25 mM for p-nitrophenyl phosphate [Funaguma 1982]
Specific activity in Ustilago esculenta: 359 µmol/min/mg [Funaguma 1982]
Localisation in Ustilago esculenta: extracellular [Funaguma 1982]
Post-translational modification in Ustilago esculenta: glycoprotein [Funaguma 1982]
Subunits in Ustilago esculenta: trimer (3 * 116000, SDS-PAGE) [Funaguma 1982]
Molecular weight in Ustilago esculenta: 116000 Da (3 * 116000, SDS-PAGE) [Funaguma 1982]; 343000 Da (gel filtration) [Funaguma 1982]
pH optimum in Ustilago esculenta: 4.5 [Funaguma 1982]
pH range in Ustilago esculenta: 3-5.5 (pH 3.0: about 55% of maximal activity, pH 5.5: about 25% of maximal activity) [Funaguma 1982]
Thermal stability in Ustilago esculenta: 55 °C (10% loss of activity after 10 min, 70% loss of activity after 20 min) [Funaguma 1982]

Protein in Oryza sativa: Q06C47 (cultivar Dongjin) [Hur 2007]; studied in [Hur 2010]; Os08g0531000 (Q6ZI95) (cv. Nipponbare) [Kaneko 2016]
Substrates and products in Oryza sativa: p-nitrophenyl phosphate + H2O -> p-nitrophenol + phosphate [Hur 2007, Hur 2010]
Specific activity in Oryza sativa: 107.52 µmol/min/mg (purified native enzyme, pH and temperature not specified in the publication) [Kaneko 2016]
Expression in Oryza sativa: up-regulated (in the absence of phosphate) [Hur 2010]
Localisation in Oryza sativa: chloroplast (NPP1 is targeted to plastids of rice cells. Membrane trafficking from the enoplasmic reticulum to the Golgi apparatus is essential for the plastid targeting of NPP1) [Kaneko 2016]; trans-Golgi compartments participate in the Golgi to plastid traffic of NPP1 in rice. NPP-specific activity in the chloroplast preparation is approximately 9fold higher than in crude leaf extracts [Kaneko 2016]
Source tissue in Oryza sativa: leaf [Hur 2007, Kaneko 2016]; root [Hur 2007]; shoot [Kaneko 2016]
Post-translational modification in Oryza sativa: glycoprotein (compositional analysis of N-glycans of plastidial glycoprotein NPP1) [Kaneko 2016]
Subunits in Oryza sativa: x * 69000, SDS-PAGE [Hur 2010]
Molecular weight in Oryza sativa: 30000 Da (SDS-PAGE) [Hur 2007]; 69000 Da (x * 69000, SDS-PAGE) [Hur 2010]
Cloning in Oryza sativa: expressed in baculovirus-infected insect Sf9 cells [Hur 2007]; expressed in baculovirus-infected insect Sf9 cells, expressed in Arabidopsis [Hur 2010]
Purification in Oryza sativa: purification of NPP1 from chloroplasts isolated from shoots of transgenic UNP1 rice plants 115.8fold by concanavalin A affinity chromatography and ultrafiltration [Kaneko 2016]
Names used in Oryza sativa: ACP1 [Hur 2007]; purple acid phosphatase [Hur 2010]; NPP1 [Kaneko 2016]; nucleotide pyrophosphatase/phosphodiesterase [Kaneko 2016]

Protein in Stylosanthes guianensis: A0A173DQZ5, A0A173DQZ8, A0A173DR09 (A0A173DQZ5: genotypes TPRC2001-1 and Fine-stem; A0A173DQZ8: genotypes TPRC2001-1 and Fine-stem; A0A173DR09: genotypes TPRC2001-1 and Fine-stem) [Liu 2016]
Substrates and products in Stylosanthes guianensis: 4-nitrophenyl phosphate + H2O -> 4-nitrophenol + phosphate [Liu 2016]; dATP + H2O -> dADP + phosphate [Liu 2016]; dCTP + H2O -> dCDP + phosphate [Liu 2016]; dGTP + H2O -> dGDP + phosphate [Liu 2016]; dTTP + H2O -> dTDP + phosphate [Liu 2016]; ELF-97 + H2O -> ? [Liu 2016]; ELF-97 phosphate + H2O -> 6-chloro-2-(5-chloro-2-hydroxyphenyl)quinazolin-4(3H)-one + phosphate [Liu 2016]
Function in Stylosanthes guianensis: physiological function (enzyme isoform PAP10 controls extracellular dNTP utilization in stylo) [Liu 2016]; physiological function (enzyme isoform PAP26 controls extracellular dNTP utilization in stylo) [Liu 2016]; physiological function (enzyme isoform PAP7 controls extracellular dNTP utilization in stylo) [Liu 2016]
Expression in Stylosanthes guianensis: up-regulated (the expression levels of isoform PAP10 is up-regulated by phosphate starvation in roots) [Liu 2016]; up-regulated (the expression levels of isoform PAP26 is up-regulated by phosphate starvation in roots) [Liu 2016]; up-regulated (the expression levels of isoform PAP7 is are up-regulated by phosphate starvation in roots) [Liu 2016]
Localisation in Stylosanthes guianensis: plasma membrane [Liu 2016]
Source tissue in Stylosanthes guianensis: hairy root [Liu 2016]; root [Liu 2016]
Names used in Stylosanthes guianensis: APase [Liu 2016]; PAP10 (isoform) [Liu 2016]; PAP26 (isoform) [Liu 2016]; PAP7 (isoform) [Liu 2016]; purple acid phosphatase [Liu 2016]

Protein in Yarrowia lipolytica: studied in [Lopez 1988]; strain mhy 1-1 [Ito 2007]
Substrates and products in Yarrowia lipolytica: p-nitrophenyl phosphate + H2O -> p-nitrophenol + phosphate [Lopez 1988, Ito 2007]
Metals and ions in Yarrowia lipolytica: Co2+ (5.5fold increased activity at 1 mM) [Ito 2007]; Cu2+ (15fold increased activity at 6 mM) [Ito 2007]; Mg2+ [Ito 2007]; Mn2+ [Ito 2007]; Ni2+ [Ito 2007]
Inhibitors (-) in Yarrowia lipolytica: Ag+ (complete inhibition at 1 mM) [Ito 2007]; Cd2+ [Ito 2007]; Cu2+ [Ito 2007]; Mg2+ and Ni2+ have no inhibitory effect [Ito 2007]
IC50 in Yarrowia lipolytica: 5 mM for Cu2+ (in 0.25 M sodium acetate buffer (pH 4.2)) [Ito 2007]
KM in Yarrowia lipolytica: 0.55 mM for p-nitrophenyl phosphate [Lopez 1988]
Post-translational modification in Yarrowia lipolytica: glycoprotein (sugar content 60%) [Lopez 1988]
pH optimum in Yarrowia lipolytica: 6.2 [Lopez 1988]
pH stability in Yarrowia lipolytica: 3 (30 min, activity is destroyed) [Lopez 1988]; 4-8 (1 h, stable) [Lopez 1988]
Thermal stability in Yarrowia lipolytica: 35 °C (30 min, 50% loss of activity) [Lopez 1988]; 40 °C (30 min, complete loss of activity) [Lopez 1988]
Names used in Yarrowia lipolytica: APase [Ito 2007]

Protein in Aspergillus caespitosus: intra- and extracellular enzyme forms [Guimaraes 2004]
Substrates and products in Aspergillus caespitosus: 4-nitrophenyl phosphate + H2O -> 4-nitrophenol + phosphate (higher activity with extracellular enzyme) [Guimaraes 2004]; intra- and extracellular enzyme forms show also phytase activity [Guimaraes 2004]
Inhibitors (-) in Aspergillus caespitosus: KH2PO4 (intra- and extracellular enzyme forms) [Guimaraes 2004]; intra- and extracellular enzyme forms are both resistant to tartrate [Guimaraes 2004]; NaF (inhibition of the intracellular enzyme, only slight inhibition of the extracellular enzyme) [Guimaraes 2004]
KM in Aspergillus caespitosus: 0.029 mM for 4-nitrophenyl phosphate (pH 5.6, 80°C, intracellular enzyme) [Guimaraes 2004]; 0.082 mM for 4-nitrophenyl phosphate (pH 5.6, 80°C, extracellular enzyme) [Guimaraes 2004]
Localisation in Aspergillus caespitosus: extracellular [Guimaraes 2004]; intracellular [Guimaraes 2004]
Source tissue in Aspergillus caespitosus: optimal culture conditions for enzyme production are 40°C and pH 6.0 [Guimaraes 2004]
Post-translational modification in Aspergillus caespitosus: glycoprotein (both intra- and extracellular enzyme forms are glycoproteins showing 58.3% and 63.0% carbohydrate content, respectively) [Guimaraes 2004]
Subunits in Aspergillus caespitosus: dimer (2 * 84000, extracellular enzyme form, SDS-PAGE, 2 * 74000, intracellular enzyme form, SDS-PAGE) [Guimaraes 2004]
Molecular weight in Aspergillus caespitosus: 74000 Da (2 * 84000, extracellular enzyme form, SDS-PAGE, 2 * 74000, intracellular enzyme form, SDS-PAGE) [Guimaraes 2004]; 84000 Da (2 * 84000, extracellular enzyme form, SDS-PAGE, 2 * 74000, intracellular enzyme form, SDS-PAGE) [Guimaraes 2004]; 186000 Da (extracellular enzyme form, gel filtration) [Guimaraes 2004]; 190000 Da (intracellular enzyme form, gel filtration) [Guimaraes 2004]
pH optimum in Aspergillus caespitosus: 5.5 (intra- and extracellular enzyme forms) [Guimaraes 2004]
Temperature optimum in Aspergillus caespitosus: 80 °C (intra- and extracellular enzyme forms) [Guimaraes 2004]
Thermal stability in Aspergillus caespitosus: 60 °C (stable for over 60 min, intra- and extracellular enzyme forms) [Guimaraes 2004]
Purification in Aspergillus caespitosus: separation of enzyme forms by ion exchange chromatography and concanavalin A affinity chromatography [Guimaraes 2004]

Protein in Amoeba proteus: 3 isozymes [Sopina 2004]
Reaction and mechanism in Amoeba proteus: a phosphate monoester + H2O = an alcohol + phosphate (the enzyme is a Zn-metallophosphatase containing an essential zinc ion in the active site) [Sopina 2004]
Substrates and products in Amoeba proteus: 1-naphthyl phosphate + H2O -> 1-naphthol + phosphate [Sopina 2004]; 4-nitrophenyl phosphate + H2O -> 4-nitrophenol + phosphate [Sopina 2004]
Metals and ions in Amoeba proteus: Ca2+ (activates all 3 isozymes) [Sopina 2004]; Mg2+ (activates all 3 isozymes) [Sopina 2004]; no effect by Li+ [Sopina 2004]; Zn2+ (the enzyme is a Zn-metallophosphatase containing an essential zinc ion in the active site) [Sopina 2004]
Inhibitors (-) in Amoeba proteus: 1,10-phenanthroline (reversible) [Sopina 2004]; EDTA (reversible) [Sopina 2004]; EGTA (only partly reversible) [Sopina 2004]; Fe2+ (complete inhibition at 5-50 mM FeSO4 or Fe2(SO4)3) [Sopina 2004]; Fe3+ (slight inhibition) [Sopina 2004]; the enzyme is tartrate-resistant [Sopina 2004]; Zn2+ (inhibits 2 of 3 isozymes) [Sopina 2004]
Specific activity in Amoeba proteus: 0.203 µmol/min/mg (substrate 1-naphthyl phosphate) [Sopina 2004]; 2.712 µmol/min/mg (substrate 4-nitrophenyl phosphate) [Sopina 2004]
pH optimum in Amoeba proteus: 4 (assay at) [Sopina 2004]
Temperature optimum in Amoeba proteus: 30 °C (assay at) [Sopina 2004]
Names used in Amoeba proteus: tartrate-resistant acid phosphatase [Sopina 2004]; TR-AcPh [Sopina 2004]

Protein in Nototodarus sloanii: studied in [Rozengart 2009]
Substrates and products in Nototodarus sloanii: alpha-glycerophosphate + H2O -> glycerol + phosphate [Rozengart 2009]; beta-glycerophosphate + H2O -> glycerol + phosphate [Rozengart 2009]; phenyl phosphate + H2O -> phenol + phosphate [Rozengart 2009]
Inhibitors (-) in Nototodarus sloanii: 4-chloromercuribenzoate [Rozengart 2009]; diisopropyl phosphate [Rozengart 2009]; mercury acetate [Rozengart 2009]; NaF [Rozengart 2009]; potassium tartrate [Rozengart 2009]
KM in Nototodarus sloanii: 10 mM for Phenyl phosphate [Rozengart 2009]; 16 mM for beta-Glycerophosphate [Rozengart 2009]; 16 mM for alpha-glycerophosphate [Rozengart 2009]; 17 mM for Phenyl phosphate [Rozengart 2009]; 22 mM for beta-Glycerophosphate [Rozengart 2009]; 40 mM for alpha-glycerophosphate [Rozengart 2009]
Source tissue in Nototodarus sloanii: gonad [Rozengart 2009]; optic ganglion [Rozengart 2009]
pH optimum in Nototodarus sloanii: 3.4-3.5 [Rozengart 2009]
Purification in Nototodarus sloanii: partially purified: ammonium sulfate precipitation [Rozengart 2009]
Names used in Nototodarus sloanii: acid phosphatase [Rozengart 2009]; phosphohydrolase of orthophosphoric acid monoesters (acid optimum) [Rozengart 2009]

Protein in Cutibacterium acnes: studied in [Ingham 1980]
Substrates and products in Cutibacterium acnes: 2-glycerophosphate + H2O -> glycerol + phosphate [Ingham 1980]; AMP + H2O -> adenosine + phosphate [Ingham 1980]; glucose 1-phosphate + H2O -> glucose + phosphate [Ingham 1980]; Glucose 6-phosphate + H2O -> Glucose + phosphate [Ingham 1980]; O-phosphoethanolamine + H2O -> ethanolamine + phosphate [Ingham 1980]; O-phosphoserine + H2O -> Ser + phosphate [Ingham 1980]; p-nitrophenyl phosphate + H2O -> p-nitrophenol + phosphate [Ingham 1980]; phosvitin + H2O -> ? [Ingham 1980]
Metals and ions in Cutibacterium acnes: Ca2+ (0.1-1 mM, stimulates) [Ingham 1980]; K+ (0.1-1 mM, stimulates) [Ingham 1980]; Mg2+ (0.1-1 mM, stimulates) [Ingham 1980]; cations not required [Ingham 1980]; Zn2+ (0.1-1 mM, stimulates) [Ingham 1980]
Specific activity in Cutibacterium acnes: 28.8 µmol/min/mg [Ingham 1980]
Molecular weight in Cutibacterium acnes: 93000 Da (gel filtration) [Ingham 1980]
pH optimum in Cutibacterium acnes: 5.8 [Ingham 1980]
pH stability in Cutibacterium acnes: 4-5.5 (37°C, 1 h, 0.1 M citrate buffer, stable) [Ingham 1980]
Thermal stability in Cutibacterium acnes: 55 °C (30 min, complete inactivation) [Ingham 1980]
Storage in Cutibacterium acnes: 4°C, pH 4.5-5.4, 0.1 M citrate buffer, stable for 7 days [Ingham 1980]

Protein in Penicillium chrysogenum: studied in [Haas 1991]
Substrates and products in Penicillium chrysogenum: p-nitrophenyl phosphate + H2O -> p-nitrophenol + phosphate [Haas 1991]
Inhibitors (-) in Penicillium chrysogenum: Hg2+ [Haas 1991]; phosphate (competitive) [Haas 1991]; Phosphomycin (,10 mM, 25% inhibition) [Haas 1991]; SDS [Haas 1991]; Zn2+ [Haas 1991]
Specific activity in Penicillium chrysogenum: 364 µmol/min/mg [Haas 1991]
Source tissue in Penicillium chrysogenum: culture medium [Haas 1991]
Post-translational modification in Penicillium chrysogenum: glycoprotein (contains 12% carbohydrate) [Haas 1991]
Subunits in Penicillium chrysogenum: monomer (1 * 57000, SDS-PAGE) [Haas 1991]
Molecular weight in Penicillium chrysogenum: 50000 Da (gel filtration) [Haas 1991]; 57000 Da (1 * 57000, SDS-PAGE) [Haas 1991]
pH optimum in Penicillium chrysogenum: 5.5 [Haas 1991]
pH range in Penicillium chrysogenum: 4.5-6.5 (pH 4.5: about 30% of maximal activity, pH 6.5: about 15% of maximal activity) [Haas 1991]
Temperature optimum in Penicillium chrysogenum: 60 °C [Haas 1991]
Temperature range in Penicillium chrysogenum: 10-60 °C (10°C: 20% of maximal activity, 30°C: 45% of maximal activity, 60°C: optimum) [Haas 1991]
pH stability in Penicillium chrysogenum: 3.5 (loss of activity below) [Haas 1991]
Thermal stability in Penicillium chrysogenum: 60 °C (27% loss of activity after 5 min, 33% loss of activity after 10 min, 67% loss of activity after 15 min) [Haas 1991]; 70 °C (10 min, complete inactivation) [Haas 1991]

Protein in Prevotella intermedia: studied in [Ansai 2002]
Substrates and products in Prevotella intermedia: 4-nitrophenyl phosphate + H2O -> 4-nitrophenol + phosphate [Ansai 2002]
KM in Prevotella intermedia: 0.23 mM for 4-nitrophenyl phosphate (pH 4.9, 37°C, wild-type enzyme) [Ansai 2002]; 0.75 mM for 4-nitrophenyl phosphate (pH 4.9, 37°C, mutant enzyme L51T) [Ansai 2002]; 0.78 mM for 4-nitrophenyl phosphate (pH 4.9, 37°C, mutant enzyme DELTAN47) [Ansai 2002]; 2.32 mM for 4-nitrophenyl phosphate (pH 4.9, 37°C, mutant enzyme DELTAN88) [Ansai 2002]; 3.2 mM for 4-nitrophenyl phosphate (pH 4.9, 37°C, mutant enzyme P55T) [Ansai 2002]; 3.46 mM for 4-nitrophenyl phosphate (pH 4.9, 37°C, mutant enzyme P54N) [Ansai 2002]; 3.64 mM for 4-nitrophenyl phosphate (pH 4.9, 37°C, mutant enzyme DELTAN62) [Ansai 2002]
kcat in Prevotella intermedia: 0.2 s-1 for 4-nitrophenyl phosphate (pH 4.9, 37°C, mutant enzyme P54N) [Ansai 2002]; 0.49 s-1 for 4-nitrophenyl phosphate (pH 4.9, 37°C, mutant enzyme L51T and P55T) [Ansai 2002]; 6.6 s-1 for 4-nitrophenyl phosphate (pH 4.9, 37°C, mutant enzyme DELTAN47) [Ansai 2002]; 26 s-1 for 4-nitrophenyl phosphate (pH 4.9, 37°C, wild-type enzyme) [Ansai 2002]
Variants in Prevotella intermedia: DELTAN47 (ratio of turnover number to Km-value is 20.7fold lower than that of wild-type enzyme) [Ansai 2002]; DELTAN62 (ratio of turnover number to Km-value is more than 5650000fold lower than that of wild-type enzyme) [Ansai 2002]; DELTAN88 (ratio of turnover number to Km-value is more than 5650000fold lower than that of wild-type enzyme) [Ansai 2002]; L51T (ratio of turnover number to Km-value is 173.8fold lower than that of wild-type enzyme) [Ansai 2002]; P54N (ratio of turnover number to Km-value is 1883fold lower than that of wild-type enzyme) [Ansai 2002]; P55T (ratio of turnover number to Km-value is 753fold lower than that of wild-type enzyme) [Ansai 2002]
Subunits in Prevotella intermedia: monomer (wild-type and mutant enzymes) [Ansai 2002]

Protein in Berryteuthis magister: studied in [Rozengart 2009]
Substrates and products in Berryteuthis magister: alpha-glycerophosphate + H2O -> glycerol + phosphate [Rozengart 2009]; beta-glycerophosphate + H2O -> glycerol + phosphate [Rozengart 2009]; phenyl phosphate + H2O -> phenol + phosphate [Rozengart 2009]
Inhibitors (-) in Berryteuthis magister: 4-chloromercuribenzoate [Rozengart 2009]; diisopropyl phosphate [Rozengart 2009]; mercury acetate [Rozengart 2009]; NaF [Rozengart 2009]; potassium tartrate [Rozengart 2009]
KM in Berryteuthis magister: 2-3 mM for Phenyl phosphate [Rozengart 2009]; 11 mM for Phenyl phosphate [Rozengart 2009]; 24 mM for beta-Glycerophosphate [Rozengart 2009]; 25 mM for beta-Glycerophosphate [Rozengart 2009]; 26 mM for alpha-glycerophosphate [Rozengart 2009]
Source tissue in Berryteuthis magister: gonad [Rozengart 2009]; optic ganglion [Rozengart 2009]
pH optimum in Berryteuthis magister: 3.4-3.5 [Rozengart 2009]
Purification in Berryteuthis magister: partially purified: ammonium sulfate precipitation [Rozengart 2009]
Names used in Berryteuthis magister: acid phosphatase [Rozengart 2009]; phosphohydrolase of orthophosphoric acid monoesters (acid optimum) [Rozengart 2009]

Protein in Nelumbo nucifera: studied in [Khan 2016]
Substrates and products in Nelumbo nucifera: 4-nitrophenyl phosphate + H2O -> 4-nitrophenol + phosphate [Khan 2016]
Metals and ions in Nelumbo nucifera: Mg2+ (Mg2+ exhibits moderate stimulatory activity) [Khan 2016]; no change in enzyme activity was observed in the presence of Na+, Ca2+, and Li+ [Khan 2016]
Inhibitors (-) in Nelumbo nucifera: Cr6+ (weak inhibitor) [Khan 2016]; Cu2+ (weak inhibitor) [Khan 2016]; Mo2+ (weak inhibitor) [Khan 2016]; W2+ (strong inhibitor) [Khan 2016]; Zn2+ (strong inhibitor) [Khan 2016]
KM in Nelumbo nucifera: 0.132 mM for 4-nitrophenyl phosphate (at pH 5.0 and 50°C) [Khan 2016]
kcat in Nelumbo nucifera: 6.7 s-1 for 4-nitrophenyl phosphate (at pH 5.0 and 50°C) [Khan 2016]
Source tissue in Nelumbo nucifera: seed [Khan 2016]
Subunits in Nelumbo nucifera: monomer (1 * 80000, SDS-PAGE) [Khan 2016]
Molecular weight in Nelumbo nucifera: 80000 Da (gel filtration) [Khan 2016]
pH optimum in Nelumbo nucifera: 5 [Khan 2016]
Temperature optimum in Nelumbo nucifera: 50 °C [Khan 2016]
Thermal stability in Nelumbo nucifera: 26-80 °C (after 1 h incubation, the enzyme retains 95% activity at 26°C, 71% activity at 40°C, 50% activity at 50°C, 10% activity at 60°C and loses all of its activity at 80°C) [Khan 2016]
Purification in Nelumbo nucifera: anion exchange column chromatography and gel filtration [Khan 2016]
Names used in Nelumbo nucifera: acid phosphatase-I [Khan 2016]; Apase-I [Khan 2016]

Protein in Lactiplantibacillus pentosus: studied in [Palacios 2005]
Substrates and products in Lactiplantibacillus pentosus: 4-nitrophenyl phosphate + H2O -> 4-nitrophenol + phosphate [Palacios 2005]; the enzyme also shows phytase activity, the enzyme hydrolyzes a number of mono-phosphorylated substrates [Palacios 2005]
Metals and ions in Lactiplantibacillus pentosus: Co2+ (activates) [Palacios 2005]; EDTA (activates at low concentrations) [Palacios 2005]; L-ascorbic acid (activates at low concentrations) [Palacios 2005]
Inhibitors (-) in Lactiplantibacillus pentosus: Ca2+ [Palacios 2005]; di-sodium diphosphate [Palacios 2005]; iodoacetic acid [Palacios 2005]; PMSF [Palacios 2005]
Specific activity in Lactiplantibacillus pentosus: 1.42 µmol/min/mg (cell extract) [Palacios 2005]; 13.42 µmol/min/mg (purified enzyme) [Palacios 2005]
Source tissue in Lactiplantibacillus pentosus: effect of growth phase and conditions on the enzyme activities, overview [Palacios 2005]
Molecular weight in Lactiplantibacillus pentosus: 69000 Da (gel filtration) [Palacios 2005]
pH optimum in Lactiplantibacillus pentosus: 5 [Palacios 2005]
pH range in Lactiplantibacillus pentosus: 4-6 [Palacios 2005]
Temperature optimum in Lactiplantibacillus pentosus: 50 °C [Palacios 2005]
Temperature range in Lactiplantibacillus pentosus: 37-60 °C [Palacios 2005]
Purification in Lactiplantibacillus pentosus: 16.1fold by anion exchange chromatography, gel filtration, and ultrafiltration [Palacios 2005]

References:
[Lopez 1988] Lopez, M.C.; Dominguez, A. Purification and properties of a glycoprotein acid phosphatase from the yeast form of Yarrowia lipolytica (1988), J. Basic Microbiol., 28, 249-263.
[Funaguma 1982] Funaguma, T.; Kawamura, Y.; Hara, A. Purification and properties of extracellular acid phosphatase from Zizania latifolia-parasite, Ustilago esculenta (1982), Agric. Biol. Chem., 46, 2117-2125.
[Ingham 1980] Ingham, E.; Holland, K.T.; Gowland, G.; Cunliffe, W.J. Purification and partial characterization of an acid phosphatase (EC 3.1.3.2) produced by Propionibacterium acnes (1980), J. Gen. Microbiol., 118, 59-65.
[Kurosawa 2000] Kurosawa, N.; Fukuda, K.; Otoh, Y.H.; Horiuchi, T. Partial purification and characterization of thermostable acid phosphatase from thermoacidophilic archeon Sulfolobus acidocaldarius (2000), Curr. Microbiol., 40, 57-60.
[Haas 1991] Haas, H.; Redl, B.; Leitner, E.; Stöffler, G. Penicillium chrysogenum extracellular acid phosphatase: purification and biochemical characterization (1991), Biochim. Biophys. Acta, 1074, 392-397.
[Roknabadi 1999] Roknabadi, S.M.; Bose, S.K.; Taneja, V. A histidine thiol 100 kDa tetrameric acid phosphatase from lentil, Lens esculenta, seed with the characteristics of protein tyrosine phosphatases (1999), Biochim. Biophys. Acta, 1433, 272-280.
[Ansai 2002] Ansai, T.; Chen, X.; Barik, S.; Takehara, T. Conserved proline residues near the N-terminus are important for enzymatic activity of class A bacterial acid phosphatases (2002), Arch. Biochem. Biophys., 408, 144-146.
[Bernard 2002] Bernard, M.; Mouyna, I.; Dubreucq, G.; Debeaupuis, J.P.; Fontaine, T.; Vorgias, C.; Fuglsang, C.; Latge, J.P. Characterization of a cell-wall acid phosphatase (PhoAp) in Aspergillus fumigatus (2002), Microbiology, 148, 2819-2829.
[Guimaraes 2004] Guimaraes, L.H.S.; Terenzi, H.F.; Jorge, J.A.; Leone, F.A.; Polizeli, M.d.L.T.M. Characterization and properties of acid phosphatases with phytase activity produced by Aspergillus caespitosus (2004), Biotechnol. Appl. Biochem., 40, 201-207.
[Palacios 2005] Palacios, M.C.; Haros, M.; Rosell, C.M.; Sanz, Y. Characterization of an acid phosphatase from Lactobacillus pentosus: regulation and biochemical properties (2005), J. Appl. Microbiol., 98, 229-237.
[Sopina 2004] Sopina, V.A. Acid metallophosphatase from the ameba Amoeba proteus (2004), J. Evol. Biochem. Physiol., 40, 28-36.
[Hur 2007] Hur, Y.J.; Lee, H.G.; Jeon, E.J.; Lee, Y.Y.; Nam, M.H.; Yi, G.; Eun, M.Y.; Nam, J.; Lee, J.H.; Kim, D.H. A phosphate starvation-induced acid phosphatase from Oryza sativa: phosphate regulation and transgenic expression (2007), Biotechnol. Lett., 29, 829-835.
[Jonsson 2007] Jonsson, C.M.; Aoyama, H. In vitro effect of agriculture pollutants and their joint action on Pseudokirchneriella subcapitata acid phosphatase (2007), Chemosphere, 69, 849-855.
[Ito 2007] Ito, H.; Inouhe, M.; Tohoyama, H.; Joho, M. Effect of copper on acid phosphatase activity in yeast Yarrowia lipolytica (2007), Z. Naturforsch. C, 62, 70-76.
[Hur 2010] Hur, Y.J.; Jin, B.R.; Nam, J.; Chung, Y.S.; Lee, J.H.; Choi, H.K.; Yun, D.J.; Yi, G.; Kim, Y.H.; Kim, D.H. Molecular characterization of OsPAP2: transgenic expression of a purple acid phosphatase up-regulated in phosphate-deprived rice suspension cells (2010), Biotechnol. Lett., 32, 163-170.
[Rozengart 2009] Rozengart, E.; Basova, N. Substrate-inhibitor specificity of acid phosphatase in gonads and optical ganglia of some Pacific squids (2009), Dokl. Biochem. Biophys., 424, 38-41.
[Jonsson 2009] Jonsson, C.M.; Paraiba, L.C.; Aoyama, H. Metals and linear alkylbenzene sulphonate as inhibitors of the algae Pseudokirchneriella subcapitata acid phosphatase activity (2009), Ecotoxicology, 18, 610-619.
[Liu 2016] Liu, P.D.; Xue, Y.B.; Chen, Z.J.; Liu, G.D.; Tian, J. Characterization of purple acid phosphatases involved in extracellular dNTP utilization in Stylosanthes (2016), J. Exp. Bot., 67, 4141-4154 .
[Khan 2016] Khan, S.; Khan, S.; Batool, S.; Ahmed, M. Purification and biochemical characterisation of acid phosphatase-I from seeds of Nelumbo nucifera (2016), Nat. Prod. Res., 30, 570-573 .
[Kaneko 2016] Kaneko, K.; Takamatsu, T.; Inomata, T.; Oikawa, K.; Itoh, K.; Hirose, K.; Amano, M.; Nishimura, S.; Toyooka, K.; Matsuoka, K.; Pozueta-Romero, J.; Mitsui, T. N-Glycomic and microscopic subcellular localization analyses of NPP1, 2 and 6 strongly indicate that trans-Golgi compartments participate in the Golgi to plastid traffic of nucleotide pyrophosphatase/phosphodiesterases in rice (2016), Plant Cell Physiol., 57, 1610-1628 .